TP53BP1
Organism: Homo sapiens
Identifier: Q12888
Protein name: TP53-binding protein 1

Regulation collected from pathway and interaction resources:
- ATM (Serine-protein kinase ATM) activates TP53BP1 [BioGRID, HINT, HPRD, HPRD-phos, Kinexus, NetworKIN, PhosphoPoint, PhosphoSite, REACH, RLIMS-P, SIGNOR, SPIKE, Sparser, Wang, iPTMnet, phosphoELM; PMID 11042216, 18996087, 12447390, 12697768, 20010693, 22621922, 18077418, 17570479, 17940005, 19876065, 34718776, 16945145, 17690115, 19650866, 21680038, 24320053, 26247731, 30507362, 33013205, 17525332, 18644834]
- CDK1 (Cyclin-dependent kinase 1) inhibits TP53BP1 [ACSN, HINT, NetworKIN, PhosphoSite, REACH, RLIMS-P, SIGNOR, SPIKE, Sparser, iPTMnet; PMID 15279786, 17243194, 17303408, 17660363, 18590585, 7575488, 20126263, 25607646, 17570479, 21524151, 25789670, 29603287, 30685087]
- H2AX (Histone H2AX) activates TP53BP1 [BioGRID, HPRD, IntAct, SPIKE; PMID 21566653, 21623170, 12447390, 12697768, 12607005, 17024177, 18001824, 18001825, 20075863, 21317870, 17145710]
- H4C6 (Histone H4) activates TP53BP1 [DIP, DOMINO, HINT, HPRD, IntAct, Lit-BM-17, SIGNOR, SPIKE; PMID 23377543, 23760478, 25579814, 25651062, 16415788, 17190600, 22373579, 27153538, 36166692, 18296440, 19218832]
- MDC1 (Mediator of DNA damage checkpoint protein 1) activates (majority of sources) or inhibits TP53BP1 [ACSN, BioGRID, HINT, HPRD, SPIKE, Wang; PMID 18087291, 17925396, 12607005, 18986980, 16009723, 17145710]
- PLK1 (Serine/threonine-protein kinase PLK1) inhibits TP53BP1 [HINT, IntAct, PhosphoSite, REACH, RLIMS-P, SIGNOR, SPIKE, Sparser, iPTMnet; PMID 20126263, 25607646, 32707033, 24703952, 25789670]
- PAXIP1 (PAX-interacting protein 1) activates TP53BP1 [BioGRID, HINT, HPRD, IntAct, SPIKE; PMID 14576432, 15456759, 19414588, 19481982]
- ATR (Serine/threonine-protein kinase ATR) acts on TP53BP1 [PhosphoSite, SPIKE; PMID 17553757, 31390554, 18077418]
- CHEK1 (Serine/threonine-protein kinase Chk1) acts on TP53BP1 [HPRD, PhosphoSite, iPTMnet, phosphoELM; PMID 25607646, 29603287, 30685087]
- E2F1 (Transcription factor E2F1) activates TP53BP1 [ACSN, HPRD; PMID 15706352, 15731768, 8896460]
- GSK3B (Glycogen synthase kinase-3 beta) activates TP53BP1 [NetworKIN, REACH, RLIMS-P, SIGNOR, Sparser; PMID 17570479, 29328365]
- NEK1 (Serine/threonine-protein kinase Nek1) acts on TP53BP1 [HPRD, InnateDB, PhosphoPoint, SPIKE; PMID 14690447, 17145710]
- ABL1 (Tyrosine-protein kinase ABL1) activates TP53BP1 [CA1, Cui2007, Wang; PMID 10629029]
- AKT1 (RAC-alpha serine/threonine-protein kinase) inhibits TP53BP1 [CA1, Cui2007, Wang; PMID 11054421]
- AURKB (Aurora kinase B) activates TP53BP1 [PhosphoSite, REACH, SIGNOR, Sparser, iPTMnet; PMID 28415769]
- BARD1+BRCA1+CHEBI:29035+CHEBI:29105+CHEBI:4705+MRE11+NBN+RAD50+RBBP8 complex activates TP53BP1 [SIGNOR; PMID 25400280]
- BLM (RecQ-like DNA helicase BLM) activates TP53BP1 [HPRD, Wang; PMID 15364958]
- BRD2 (Bromodomain-containing protein 2) activates TP53BP1 [SIGNOR; PMID 29018219]
- CCNB1+CDK1 complex inhibits TP53BP1 [SIGNOR; PMID 30685087]
- CDK2 (Cyclin-dependent kinase 2) acts on TP53BP1 [HPRD, NetworKIN, PhosphoSite, iPTMnet, phosphoELM; PMID 17570479]
- H1-2 (Histone H1.2) inhibits TP53BP1 [SIGNOR; PMID 22249259]
- H3-4 (Histone H3.1t) activates TP53BP1 [SPIKE; PMID 16774833]
- H3C13 (Histone H3.2) activates TP53BP1 [SPIKE; PMID 16774833]
- L3MBTL1 (Lethal(3)malignant brain tumor-like protein 1) inhibits TP53BP1 [SIGNOR; PMID 29018219]
- MAPK11 (Mitogen-activated protein kinase 11) inhibits TP53BP1 [SIGNOR; PMID 24703952]
- MAPK12 (Mitogen-activated protein kinase 12) inhibits TP53BP1 [SIGNOR; PMID 24703952]
- MAPK13 (Mitogen-activated protein kinase 13) inhibits TP53BP1 [SIGNOR; PMID 24703952]
- MAPK14 (Mitogen-activated protein kinase 14) inhibits TP53BP1 [SIGNOR; PMID 24703952]
- MDM2 (E3 ubiquitin-protein ligase Mdm2) inhibits TP53BP1 [CA1, Cui2007, Wang; PMID 14671306]
- PIAS1 (E3 SUMO-protein ligase PIAS1) activates TP53BP1 [SIGNOR; PMID 20016603]
- PIAS4 (E3 SUMO-protein ligase PIAS4) activates TP53BP1 [SIGNOR; PMID 20016603]
- PPM1D (Protein phosphatase 1D) inhibits TP53BP1 [SIGNOR; PMID 31619012]
- PPP4C (Serine/threonine-protein phosphatase 4 catalytic subunit) activates TP53BP1 [SIGNOR; PMID 24703952]
- PPP5C (Serine/threonine-protein phosphatase 5) inhibits TP53BP1 [Reactome, SPIKE; PMID 19176521]
- PRKAA2 (5'-AMP-activated protein kinase catalytic subunit alpha-2) acts on TP53BP1 [PhosphoSite; PMID 33596428]
- RAD18 (E3 ubiquitin-protein ligase RAD18) activates TP53BP1 [SIGNOR; PMID 19228710]
- RAD18+UBE2B complex activates TP53BP1 [SPIKE; PMID 19228710]
- RNF168 (E3 ubiquitin-protein ligase RNF168) activates TP53BP1 [SIGNOR; PMID 30953555]
- VRK1 (Serine/threonine-protein kinase VRK1) activates TP53BP1 [IntAct, SIGNOR; PMID 22621922]
- YWHAH (14-3-3 protein eta) activates TP53BP1 [CA1, Cui2007, Wang; PMID 9620776]
- ZNF420 (Zinc finger protein 420) inhibits TP53BP1 [SIGNOR; PMID 19377469]
- Signalling regulators without a cited paper, each acts on TP53BP1: PRKAA1, PRKAG2 [PhosphoSite]
- AR (Androgen receptor) regulates transcription of TP53BP1 [HTRIdb; PMID 20610535]
- CTNNB1 (Catenin beta-1) represses transcription of TP53BP1 [TFactS; PMID 16959035]
- TP53 (Cellular tumor antigen p53) represses transcription of TP53BP1 [ExTRI, RegNetwork, TFactS, TRED, DoRothEA confidence D; PMID 11013253]
- YY1 (Transcriptional repressor protein YY1) induces transcription of TP53BP1 [ORegAnno, DoRothEA confidence D; PMID 22951020]
- hsa-miR-182-5p targets the mRNA of TP53BP1 [miRTarBase; PMID 23249749]
- Phosphorylation at Ser6 by ATM [HPRD, KEA, SIGNOR, phosphoELM; PMID 12697768, 17570479]
- Phosphorylation at Ser25 by ATM [HPRD, KEA, PhosphoSite, REACH, SIGNOR, Sparser, phosphoELM; PMID 12447390, 12697768, 17570479, 17690115, 19876065, 21680038, 24320053, 26247731, 30507362]
- Phosphorylation at Ser29 by ATM [HPRD, KEA, PhosphoSite, RLIMS-P, SIGNOR, phosphoELM; PMID 12697768, 17570479, 16945145]
- Phosphorylation at Ser30 by ATM [HPRD, PhosphoSite, phosphoELM]
- Phosphorylation at Ser34 by ATM [HPRD, PhosphoSite, phosphoELM]
- Phosphorylation at Ser166 by GSK3B [REACH, RLIMS-P, SIGNOR, Sparser; PMID 29328365]; ATR [PhosphoSite]
- Phosphorylation at Ser176 by ATR [PhosphoSite]
- Phosphorylation at Ser178 by ATR [PhosphoSite]
- Phosphorylation at Thr302 by ATM [SIGNOR; PMID 22621922]; ATR [PhosphoSite]
- Phosphorylation at Ser452 by ATR [PhosphoSite]
- Dephosphorylation at Thr543 by PPM1D [SIGNOR; PMID 31619012]
- Phosphorylation at Ser784 by ATM [HPRD, KEA, SIGNOR, phosphoELM; PMID 12697768, 18077418]
- Phosphorylation at Ser789 by ATM [HPRD, PhosphoSite, phosphoELM]
- Phosphorylation at Ser831 by ATM [KEA, SIGNOR; PMID 17570479, 22621922]; ATR [PhosphoSite]
- Phosphorylation at Ser1219 by ATM [PhosphoSite, SIGNOR, Sparser; PMID 19650866, 22621922]
- Phosphorylation at Ser1224 by ATM [HPRD, PhosphoSite, phosphoELM]
- Ubiquitination at Lys1268 by RAD18 [SIGNOR; PMID 19228710]
- Phosphorylation at Ser1317 by PRKAG2 [PhosphoSite]; PRKAA1 [PhosphoSite]; PRKAA2 [PhosphoSite]
- Phosphorylation at Ser1342 by AURKB [PhosphoSite, REACH, SIGNOR, Sparser; PMID 28415769]
- Dephosphorylation at Thr1609 by PPP4C [SIGNOR; PMID 24703952]
- Phosphorylation at Thr1609 by CDK1 [PhosphoSite, REACH, Sparser; PMID 25607646, 25789670]; MAPK13 [SIGNOR; PMID 24703952]; PPP4C [SIGNOR; PMID 24703952]; MAPK12 [SIGNOR; PMID 24703952]; MAPK11 [SIGNOR; PMID 24703952]; MAPK14 [SIGNOR; PMID 24703952]
- Phosphorylation at Thr1614 by CDK2 [HPRD, PhosphoSite, phosphoELM]
- Phosphorylation at Thr1617 by CDK2 [PhosphoSite]
- Dephosphorylation at Ser1618 by PPP4C [SIGNOR; PMID 24703952]
- Phosphorylation at Ser1618 by PLK1 [PhosphoSite, REACH, RLIMS-P, SIGNOR, Sparser; PMID 24703952, 25607646, 25789670]; PPP4C [SIGNOR; PMID 24703952]
- Phosphorylation at Ser1678 by CDK1 [PhosphoSite, REACH, RLIMS-P, SIGNOR, Sparser; PMID 25607646, 29603287, 30685087]; CCNB1 [SIGNOR; PMID 30685087]; CHEK1 [PhosphoSite]
- Phosphorylation at Ser1683 by CHEK1 [HPRD, PhosphoSite, phosphoELM]
- Phosphorylation at Ser1778 by ATM [PhosphoSite, REACH; PMID 33013205]
- Phosphorylation at Ser1783 by ATM [PhosphoSite]
- Binding partners, no direction known: BRCA1 [BioGRID, HPRD, IntAct, Wang; PMID 12364621, 17525332, 18001824, 22884692]; CREBBP [CA1, Cui2007, Wang; PMID 9215639]; DCLRE1A [HPRD, SPIKE; PMID 12446782, 18848520]; DCLRE1C [HPRD, SPIKE; PMID 15574327, 16644291, 16945145]; DYNLL1 [HINT, HPRD, LMPID, Lit-BM-17; PMID 15611139, 26496610, 33961781, 35271311, 21533121]; H3C3 [DOMINO, HINT, IntAct, Lit-BM-17, SPIKE; PMID 16415788, 17190600, 36166692]; IFI16 [HINT, HPRD; PMID 7890747, 8910340]; NR3C1 [DIP, HINT; PMID 11320256, 11562347]; TOPBP1 [HINT, SPIKE; PMID 31135337, 15897014]; TP53BP1 [BioGRID, HINT; PMID 17043355, 11877378, 12110597, 15525939, 25049398, 25590533, 25651062, 29967538, 36875212, 37773238]; USP28 [HPRD, SPIKE; PMID 16901786]; VAC14 [HuRI, IntAct; PMID 25416956, 32296183]

Intercellular roles and location: intracellular